fosl2 (ZFIN:ZDB-GENE-070209-164)
Organism: Danio rerio
Type: Gene Ontology causal activity model

Annotated activities:
- fosl2 acts causally upstream of or within regulation of cardiac muscle cell myoblast differentiation [mutant phenotype: PMID 26732840]